Model of the hypoxia-sensing and signaling pathway based on the neutrophil macrophage NAD(P)H oxidase
ERYTHROPOIETIN: A MODEL SYSTEM FOR STUDYING OXYGEN-DEPENDENT GENE REGULATION. H. FRANKLIN BUNN, et al. J Exp Biol. ;201(Pt 8):1197-1201. PMC3044471, F1

Model of the hypoxia-sensing and signaling pathway based on the neutrophil macrophage NAD(P)H oxidase. It is likely that oxygen is sensed by a heme protein. Cobalt may simulate deoxy-heme by substituting for iron in the protoporphyrin of this heme protein. A flavin group (FL) is likely to participate in the transfer of electrons that enables oxygen to be reduced to superoxide (•O2−)via the oxidation of NADPH to NADP. In neutrophil/macrophage activation, cytosolic proteins p47, p67 and Rac participate in a macromolecular assembly. However, there is no evidence that these molecules or gp91 or p22 participate in the oxygen-sensing and signal transduction pathway. The formation of reactive oxygen intermediates (ROI) from peroxide is catalysed by iron in the iron-dependent Fenton reaction. It is likely that these oxidizing equivalents mediate the degradation of HIF-1α subunits in the proteosome, thereby preventing the formation of the activated HIF-1 heterodimer that is required for the induction of hypoxia-responsive gene expression.
